BAY u9773
Rattus norvegicus, Comparative Toxicogenomics Database, MeSH C071435

BAY u9773 results in decreased activity of protein:
- Mgst1 (PMID 9890956)

Effects on cell and tissue processes:
- BAY u9773 results in decreased apoptotic process, in PC12 Cells (PMID 16756959)
